RARG (retinoic acid receptor gamma)
Homo sapiens, TRRUST v2

Content: regulatory links found by sentence-based text mining and checked by hand

Activated targets (2):
- BGLAP (bone gamma-carboxyglutamate protein): PMID 9113387
- ICAM1 (intercellular adhesion molecule 1): PMID 1355009

Targets, direction not stated (3):
- THBD (thrombomodulin): PMID 11036068
- CYP19A1 (cytochrome P450 family 19 subfamily A member 1): PMID 11973645
- RARB (retinoic acid receptor beta): PMID 1310259
